MNXR147037: S-adenosyl-L-methionine:L-tryptophan 2-C-methyltransferase

Reaction: S-adenosyl-L-homocysteine + H(+) + 2-methyl-L-tryptophan = S-adenosyl-L-methionine + L-tryptophan
Mass and charge balanced.
Compounds:
- S-adenosyl-L-homocysteine (MNXM1102167; chebi:57856), C14H20N6O5S, charge 0, SMILES NC1=NC=NC2=C1N=CN2[C@@H]1O[C@H](CSCC[C@H]([NH3+])C(=O)[O-])[C@@H](O)[C@H]1O
- H(+) (MNXM1; mnx:PROTON), H, charge 1, SMILES [H+]
- 2-methyl-L-tryptophan (MNXM733783; chebi:85908), C12H14N2O2, charge 0, SMILES CC1=C(C[C@H]([NH3+])C(=O)[O-])C2=C(C=CC=C2)N1
- S-adenosyl-L-methionine (MNXM1363767; chebi:59789), C15H23N6O5S, charge 1, SMILES C[S+](CC[C@H]([NH3+])C(=O)[O-])C[C@H]1O[C@@H](N2C=NC3=C2N=CN=C3N)[C@H](O)[C@@H]1O
- L-tryptophan (MNXM741553; chebi:57912), C11H12N2O2, charge 0, SMILES [NH3+][C@@H](CC1=CNC2=C1C=CC=C2)C(=O)[O-]
EC numbers: 2.1.1.106 (tryptophan 2-C-methyltransferase)

The same reaction in each source database:
- KEGG R08547 (S-adenosyl-L-methionine:L-tryptophan 2-C-methyltransferase): S-Adenosyl-L-methionine + L-Tryptophan <=> S-Adenosyl-L-homocysteine + L-2-Methyltryptophan
- MetaCyc RXN-16751: S-adenosyl-L-methionine + L-tryptophan => S-adenosyl-L-homocysteine + 2-methyl-L-tryptophan + H+
- Rhea 17321: L-tryptophan + S-adenosyl-L-methionine = 2-methyl-L-tryptophan + S-adenosyl-L-homocysteine + H(+)
- ModelSEED rxn15744 (S-Adenosyl-L-methionine:L-tryptophan 2-C-methyltransferase; R08547; S-adenosyl-L-methionine:L-tryptophan 2-C-methyltransferase; S-adenosylmethionine:tryptophan 2-methyltransferase; tryptophan 2-C-methyltransferase; tryptophan 2-methyltransferase): S-Adenosyl-L-methionine + L-Tryptophan = S-Adenosyl-homocysteine + H+ + L-2-Methyltryptophan
